Analyzing the Systems Biology Effects of COVID-19 mRNA Vaccines to Assess Their Safety and Putative Side Effects
PMC9320269

Text mining of the figure suggests these Homo sapiens genes: HLA-A, HLA-S, CD4, HLA-B, CORT
